Candidate Homo sapiens genes, from OCR of the figure and alias matching: MYD88, TLR4, TNF

Caption: Mechanism of gut microbiota dysbiosis-induced systemic inflammation and renal damage in diabetes. Left: Diabetic conditions drive gut microbiota dysbiosis, characterized by diminished beneficial bacteria (blue) and expansion of pathogenic bacteria (red). This imbalance disrupts intestinal tight junctions, permitting translocation of bacterial fragments (e.g., LPS) into systemic circulation. Center: Key molecular pathway: Circulating bacterial fragments activate the TLR4/MyD88/NF-kB signaling cascade (detailed in dashed- line inset), triggering release of pro- inflammatory cytokines (TNF-α, IL-6). Right: Systemic inflammation propagates renal injury, culminating in inflammatory tubulointerstitial fibrosis. TLR4, Toll-like receptor 4; MyD88, Myeloid differentiation primary response 88; NF-κB, Nuclear factor kappa-light- chain-enhancer of activated B cells; TNF-a, Tumor necrosis factor-alpha; IL-6, Interleukin-6; LPS, Lipopolysaccharide
Paper: Gut microbiota dysbiosis in diabetic nephropathy: mechanisms and therapeutic targeting via the gut-kidney axis. Haiyan Jiang, et al. Front Endocrinol (Lausanne). 2025;16(NA). PMC12488459, F1
Pathway figure: Gut microbiota dysbiosis-induced systemic inflammation and renal damage in diabetes
